hibifolin
Rattus norvegicus, Comparative Toxicogenomics Database, MeSH C087346

Interactions in context:
- hibifolin inhibits the reaction [APP protein binds to APP protein] (PMID 17323972)
